tRNA(Ser) (uridine(44)-2'-O)-methyltransferase
Rhea reaction RHEA:43100

Enzyme classification: EC 2.1.1.211, tRNA(Ser) (uridine(44)-2'-O)-methyltransferase
Equation: uridine(44) in tRNA(Ser) + S-adenosyl-L-methionine = 2'-O-methyluridine(44) in tRNA(Ser) + S-adenosyl-L-homocysteine + H(+)
Left side:
- uridine(44) in tRNA(Ser): GENERIC:10339; reactive part UMP residue (CHEBI:65315, position 44)
- S-adenosyl-L-methionine [S-adenosyl-L-methionine zwitterion]: CHEBI:59789; formula C15H23N6O5S, charge 1; SMILES C[S+](CC[C@H]([NH3+])C(=O)[O-])C[C@H]1O[C@@H](n2cnc3c(N)ncnc32)[C@H](O)[C@@H]1O
Right side:
- 2'-O-methyluridine(44) in tRNA(Ser): GENERIC:10340; reactive part 2'-O-methyluridine 5'-phosphate residue (CHEBI:74478, position 44)
- S-adenosyl-L-homocysteine [S-adenosyl-L-homocysteine zwitterion]: CHEBI:57856; formula C14H20N6O5S, charge 0; SMILES Nc1ncnc2c1ncn2[C@@H]1O[C@H](CSCC[C@H]([NH3+])C(=O)[O-])[C@@H](O)[C@H]1O
- H(+) [hydron]: CHEBI:15378; formula H, charge 1; SMILES [H+]
Reaction SMILES (left to right): *O[C@H]1[C@@H](O)[C@H](N2C=CC(=O)NC2=O)O[C@@H]1COP(*)(=O)[O-].C[S+](CC[C@H]([NH3+])C(=O)[O-])C[C@H]1O[C@@H](N2C=NC3=C2N=CN=C3N)[C@H](O)[C@@H]1O>>*O[C@H]1[C@@H](OC)[C@H](N2C=CC(=O)NC2=O)O[C@@H]1COP(*)(=O)[O-].NC1=NC=NC2=C1N=CN2[C@@H]1O[C@H](CSCC[C@H]([NH3+])C(=O)[O-])[C@@H](O)[C@H]1O.[H+]
Status: approved, chemically balanced.
Gene Ontology function: GO:0141101 tRNA(Ser) (uridine(44)-2'-O-ribose)-methyltransferase activity
Cross-references: MetaCyc RXN-12368
Specific form of: a ribonucleotide in RNA + S-adenosyl-L-methionine = a 2'-O-methylribonucleotide in RNA + S-adenosyl-L-homocysteine + H(+) (RHEA:58956)

Enzymes curated in Swiss-Prot (18 proteins, 18 organisms):
- Saccharomyces cerevisiae (strain ATCC 204508 / S288c) (Baker's yeast): TRM44, tRNA (uracil-O(2)-)-methyltransferase (Q02648; experimental; PMID:18025252)
- Aspergillus fumigatus (strain ATCC MYA-4609 / CBS 101355 / FGSC A1100 / Af293) (Neosartorya fumigata): trm44, tRNA (uracil-O(2)-)-methyltransferase (Q4WCV5)
- Aspergillus nidulans (strain FGSC A4 / ATCC 38163 / CBS 112.46 / NRRL 194 / M139) (Emericella nidulans): trm44, tRNA (uracil-O(2)-)-methyltransferase (Q5ASK9)
- Aspergillus oryzae (strain ATCC 42149 / RIB 40) (Yellow koji mold): trm44, tRNA (uracil-O(2)-)-methyltransferase (Q2U6Q1)
- Caenorhabditis briggsae: CBG24265, Probable tRNA (uracil-O(2)-)-methyltransferase (Q60K16)
- Caenorhabditis elegans: C23G10.7, Probable tRNA (uracil-O(2)-)-methyltransferase (Q45EK7)
- Candida glabrata (strain ATCC 2001 / BCRC 20586 / JCM 3761 / NBRC 0622 / NRRL Y-65 / CBS 138) (Yeast) (Nakaseomyces glabratus): TRM44, tRNA (uracil-O(2)-)-methyltransferase (Q6FKD6)
- Debaryomyces hansenii (strain ATCC 36239 / CBS 767 / BCRC 21394 / JCM 1990 / NBRC 0083 / IGC 2968) (Yeast) (Torulaspora hansenii): TRM44, tRNA (uracil-O(2)-)-methyltransferase (Q6BRY1)
- Drosophila melanogaster (Fruit fly): trmt44, Probable tRNA (uracil-O(2)-)-methyltransferase (Q9VHB9; by similarity)
- Eremothecium gossypii (strain ATCC 10895 / CBS 109.51 / FGSC 9923 / NRRL Y-1056) (Yeast) (Ashbya gossypii): TRM44, tRNA (uracil-O(2)-)-methyltransferase (Q751E7)
- Gibberella zeae (strain ATCC MYA-4620 / CBS 123657 / FGSC 9075 / NRRL 31084 / PH-1) (Wheat head blight fungus) (Fusarium graminearum): TRM44, tRNA (uracil-O(2)-)-methyltransferase (Q4I1M9)
- Homo sapiens (Human): TRMT44, Probable tRNA (uracil-O(2)-)-methyltransferase (Q8IYL2; by similarity)
- Kluyveromyces lactis (strain ATCC 8585 / CBS 2359 / DSM 70799 / NBRC 1267 / NRRL Y-1140 / WM37) (Yeast) (Candida sphaerica): TRM44, tRNA (uracil-O(2)-)-methyltransferase (Q6CR42)
- Mus musculus (Mouse): Trmt44, Probable tRNA (uracil-O(2)-)-methyltransferase (Q9D2Q2; by similarity)
- Neurospora crassa (strain ATCC 24698 / 74-OR23-1A / CBS 708.71 / DSM 1257 / FGSC 987): trm44, tRNA (uracil-O(2)-)-methyltransferase (Q7SE80)
- Schizosaccharomyces pombe (strain 972 / ATCC 24843) (Fission yeast): trm44, tRNA (uracil-O(2)-)-methyltransferase (O74516)
- Xenopus laevis (African clawed frog): trmt44, Probable tRNA (uracil-O(2)-)-methyltransferase (Q4KLT3; by similarity)
- Yarrowia lipolytica (strain CLIB 122 / E 150) (Yeast) (Candida lipolytica): TRM44, tRNA (uracil-O(2)-)-methyltransferase (Q6C7U7)

Literature: PMID:18025252
